Organism: Halorhodospira halophila (strain DSM 244 / SL1) (Ectothiorhodospira halophila (strain DSM 244 / SL1))

Sub-pathway: 1,4-dihydroxy-2-naphthoate from chorismate
Step 2 of 7: 2-succinyl-5-enolpyruvyl-6-hydroxy-3-cyclohexene-1-carboxylate synthase, gene menD (Hhal_1127), UniProt A1WW41, EC 2.2.1.9
  isochorismate + 2-oxoglutarate + H(+) = 5-enolpyruvoyl-6-hydroxy-2-succinyl-cyclohex-3-ene-1-carboxylate + CO2 [RHEA:25593]
  Cofactors: Mg(2+), Mn(2+), thiamine diphosphate
  Function: Catalyzes the thiamine diphosphate-dependent decarboxylation of 2-oxoglutarate and the subsequent addition of the resulting succinic semialdehyde-thiamine pyrophosphate anion to isochorismate to yield 2-succinyl-5-enolpyruvyl-6-hydroxy-3-cyclohexene-1-carboxylate (SEPHCHC).
  Evidence for the pathway: by sequence model

Pathway: 1,4-dihydroxy-2-naphthoate biosynthesis (quinol/quinone metabolism) in Halorhodospira halophila (strain DSM 244 / SL1) (Ectothiorhodospira halophila (strain DSM 244 / SL1)).
